Curated chemical-gene interactions, Comparative Toxicogenomics Database (part 44 of 50)
Organism: Mus musculus

- the compound affects nitric oxide transport, in Peritoneum, Macrophages (PMID 33226166)
- the compound affects nitric oxide transport, in RAW 264.7 Cells (PMID 28629242)
- [the compound affects nitric oxide transport] which results in increased export of Nitric Oxide, in RAW 264.7 Cells (PMID 28629242)
- [the compound affects nitric oxide transport] which results in increased secretion of Nitric Oxide, in Peritoneum, Macrophages (PMID 33226166)
- the compound results in increased nitric oxide transport, in RAW 264.7 Cells (PMID 33631283)
- [the compound results in increased nitric oxide transport] which results in increased export of Nitric Oxide, in RAW 264.7 Cells (PMID 33631283)
- SB 203580 inhibits the reaction [[the compound affects nitric oxide transport] which results in increased export of Nitric Oxide], in RAW 264.7 Cells (PMID 28629242)
- Sterols inhibits the reaction [[the compound results in increased nitric oxide transport] which results in increased export of Nitric Oxide], in RAW 264.7 Cells (PMID 33631283)
- VX-745 inhibits the reaction [[the compound affects nitric oxide transport] which results in increased export of Nitric Oxide], in RAW 264.7 Cells (PMID 28629242)
- Dexamethasone inhibits the reaction [[the compound results in increased nitrite transport] which results in increased secretion of Nitrites], in Microglia, Cell Line, Transformed (PMID 37777167)
- the compound results in increased nitrite transport, in Microglia, Cell Line, Transformed (PMID 37777167)
- [the compound results in increased nitrite transport] which results in increased secretion of Nitrites, in Microglia, Cell Line, Transformed (PMID 37777167)
- macrosphelide A inhibits the reaction [[the compound results in increased nitrite transport] which results in increased secretion of Nitrites], in Microglia, Cell Line, Transformed (PMID 37777167)
- macrosphelide B inhibits the reaction [[the compound results in increased nitrite transport] which results in increased secretion of Nitrites], in Microglia, Cell Line, Transformed (PMID 37777167)
- macrosphelide J analog inhibits the reaction [[the compound results in increased nitrite transport] which results in increased secretion of Nitrites], in Microglia, Cell Line, Transformed (PMID 37777167)
- NFE2L2 protein affects the reaction [macrosphelide B inhibits the reaction [[the compound results in increased nitrite transport] which results in increased secretion of Nitrites]], in Microglia, Cell Line, Transformed (PMID 37777167)
- tin protoporphyrin IX inhibits the reaction [macrosphelide B inhibits the reaction [[the compound results in increased nitrite transport] which results in increased secretion of Nitrites]], in Microglia, Cell Line, Transformed (PMID 37777167)
- CRT 0066101 inhibits the reaction [the compound results in increased NLRP3 inflammasome complex assembly], in Lung, Macrophages (PMID 37182445)
- the compound promotes the reaction [[Air Pollutants results in increased abundance of Particulate Matter] which results in increased NLRP3 inflammasome complex assembly], in Bone Marrow, Macrophages, Cells, Cultured (PMID 37062408)
- the compound results in increased NLRP3 inflammasome complex assembly, in Lung, Macrophages (PMID 37182445)
- [Monocrotaline co-treated with the compound] results in increased nuclear fragmentation involved in apoptotic nuclear change, in Liver (PMID 22407844)
- [triptolide co-treated with the compound] results in increased nuclear fragmentation involved in apoptotic nuclear change, in Liver (PMID 30633930)
- ganoderic acid A inhibits the reaction [the compound results in increased osteoclast differentiation], in RAW 264.7 Cells (PMID 39111524)
- ganoderic acid A inhibits the reaction [[the compound results in increased osteoclast differentiation] which results in increased expression of ACP5 protein], in RAW 264.7 Cells (PMID 39111524)
- the compound results in increased osteoclast differentiation, in Femur (PMID 32534990)
- the compound results in increased osteoclast differentiation, in RAW 264.7 Cells (PMID 39111524)
- [the compound results in increased osteoclast differentiation] which results in increased expression of ACP5 protein, in RAW 264.7 Cells (PMID 39111524)
- tablysin-15, Tabanus yao inhibits the reaction [the compound results in increased osteoclast differentiation], in Femur (PMID 32534990)
- AKR1B1 protein affects the reaction [the compound results in increased phagocytosis], in Bone Marrow, Macrophages, Cell Line, Transformed (PMID 28111134)
- the compound results in increased phagocytosis, in Bone Marrow, Macrophages, Cell Line, Transformed (PMID 28111134)
- the compound results in increased phagocytosis, in RAW 264.7 Cells (PMID 34029560)
- morroniside inhibits the reaction [the compound results in increased phagocytosis], in RAW 264.7 Cells (PMID 34029560)
- the compound results in increased phospholipid biosynthetic process, in Peritoneal Cavity, Macrophages, Cells, Cultured (PMID 23041292)
- the compound results in increased plasma membrane raft assembly, in Macrophages (PMID 18720166)
- Luteolin inhibits the reaction [the compound results in increased plasma membrane raft assembly], in Macrophages (PMID 18720166)
- Quercetin inhibits the reaction [the compound results in increased plasma membrane raft assembly], in Macrophages (PMID 18720166)
- DSF-27 compound inhibits the reaction [the compound affects positive regulation of activation of Janus kinase activity], in Microglia, Cell Line (PMID 24486434)
- the compound affects positive regulation of activation of Janus kinase activity, in Microglia, Cell Line (PMID 24486434)
- 3-methylquercetin inhibits the reaction [the compound affects positive regulation of acute inflammatory response], in Macrophages, Cell Line, Tumor (PMID 23774260)
- the compound affects positive regulation of acute inflammatory response, in Macrophages, Cell Line, Tumor (PMID 23774260)
- the compound results in increased positive regulation of acute inflammatory response, in Lung, Liver (PMID 32617861)
- rhoifolin inhibits the reaction [the compound results in increased positive regulation of acute inflammatory response], in Lung, Liver (PMID 32617861)
- caryophyllene inhibits the reaction [[the compound co-treated with Dietary Fats] results in increased positive regulation of adipose tissue development], in Adipose Tissue (PMID 28624443)
- [the compound co-treated with Dietary Fats] results in increased positive regulation of adipose tissue development, in Adipose Tissue (PMID 28624443)
- 2'-hydroxyflavanone inhibits the reaction [the compound results in increased positive regulation of apoptotic process], in RAW 264.7 Cells (PMID 32800949)
- BAP1 protein inhibits the reaction [the compound results in increased positive regulation of apoptotic process], in Kidney Tubules, Epithelial Cells, Cell Line (PMID 37414201)
- benzyloxycarbonyl-valyl-alanyl-aspartyl-fluoromethane inhibits the reaction [[triptolide co-treated with the compound] results in increased positive regulation of apoptotic process], in Liver (PMID 30633930)
- Cryptoxanthins inhibits the reaction [the compound results in increased positive regulation of apoptotic process], in Sertoli Cells, Cells, Cultured (PMID 26686910)
- Esculin inhibits the reaction [the compound results in increased positive regulation of apoptotic process], in Lung, Cell Line, Transformed (PMID 39142713)
- [Galactosamine co-treated with the compound] results in increased positive regulation of apoptotic process, in Liver (PMID 25637945)
- liensinine inhibits the reaction [the compound results in increased positive regulation of apoptotic process], in Liver (PMID 38692452)
- the compound results in increased positive regulation of apoptotic process, in Myocytes, Cardiac (PMID 23170834)
- the compound results in increased positive regulation of apoptotic process, in Sertoli Cells, Cells, Cultured (PMID 26686910)
- the compound results in increased positive regulation of apoptotic process, in Lung (PMID 31804693, 38218310)
- the compound results in increased positive regulation of apoptotic process, in Lung, Microvessels, Endothelial Cells (PMID 32062619)
- the compound results in increased positive regulation of apoptotic process, in RAW 264.7 Cells (PMID 32800949)
- the compound results in increased positive regulation of apoptotic process, in Kidney Tubules, Epithelial Cells, Cell Line (PMID 37414201)
- the compound results in increased positive regulation of apoptotic process, in Liver (PMID 38692452)
- the compound results in increased positive regulation of apoptotic process, in Lung, Endothelial Cells, Cells, Cultured (PMID 38218310)
- the compound results in increased positive regulation of apoptotic process, in Lung, Cell Line, Transformed (PMID 39142713)
- MAPK14 protein inhibits the reaction [Esculin inhibits the reaction [the compound results in increased positive regulation of apoptotic process]], in Lung, Cell Line, Transformed (PMID 39142713)
- MIR483 mRNA promotes the reaction [the compound results in increased positive regulation of apoptotic process], in Lung, Microvessels, Endothelial Cells (PMID 32062619)
- [MIR483 mRNA results in decreased expression of PIAS1 protein] promotes the reaction [the compound results in increased positive regulation of apoptotic process], in Lung, Microvessels, Endothelial Cells (PMID 32062619)
- ML-265 inhibits the reaction [the compound results in increased positive regulation of apoptotic process], in Lung, Endothelial Cells, Cells, Cultured (PMID 38218310)
- notoginsenoside R1 inhibits the reaction [the compound results in increased positive regulation of apoptotic process], in Myocytes, Cardiac (PMID 23170834)
- PF-543 inhibits the reaction [the compound results in increased positive regulation of apoptotic process], in Lung (PMID 38218310)
- PF-543 inhibits the reaction [the compound results in increased positive regulation of apoptotic process], in Lung, Endothelial Cells, Cells, Cultured (PMID 38218310)
- PIAS1 protein inhibits the reaction [MIR483 mRNA promotes the reaction [the compound results in increased positive regulation of apoptotic process]], in Lung, Microvessels, Endothelial Cells (PMID 32062619)
- SESN2 protein inhibits the reaction [[Galactosamine co-treated with the compound] results in increased positive regulation of apoptotic process], in Liver (PMID 25637945)
- USP7 protein promotes the reaction [the compound results in increased positive regulation of apoptotic process], in Lung, Cell Line, Transformed (PMID 39142713)
- Zinc Oxide promotes the reaction [the compound results in increased positive regulation of apoptotic process], in Lung (PMID 31804693)
- [Industrial Waste co-treated with the compound] results in increased positive regulation of arginase activity, in RAW 264.7 Cells (PMID 32339640)
- [Inorganic Chemicals co-treated with the compound] results in increased positive regulation of arginase activity, in RAW 264.7 Cells (PMID 32339640)
- the compound results in increased positive regulation of astrocyte activation, in Hippocampus (PMID 34474083)
- Memantine inhibits the reaction [the compound results in increased positive regulation of astrocyte activation], in Hippocampus (PMID 34474083)
- the compound results in increased positive regulation of blood pressure, in Cardiovascular System (PMID 23585870)
- 2-(4-morpholinyl)-8-phenyl-4H-1-benzopyran-4-one inhibits the reaction [the compound results in increased positive regulation of cell death], in Lung, Telocytes, Cell Line, Transformed (PMID 34978009)
- Estradiol inhibits the reaction [the compound results in increased positive regulation of cell death], in Bone Marrow, Dendritic Cells, Cells, Cultured (PMID 28811679)
- ginsenoside Re inhibits the reaction [the compound results in increased positive regulation of cell death], in Microglia, Cell Line (PMID 23102375)
- ginsenoside Rg1 inhibits the reaction [the compound results in increased positive regulation of cell death], in Lung (PMID 30918470)
- idelalisib inhibits the reaction [the compound results in increased positive regulation of cell death], in Lung, Telocytes, Cell Line, Transformed (PMID 34978009)
- [Industrial Waste co-treated with the compound] results in increased positive regulation of cell death, in RAW 264.7 Cells (PMID 32339640)
- [Inorganic Chemicals co-treated with the compound] results in increased positive regulation of cell death, in RAW 264.7 Cells (PMID 32339640)
- the compound results in increased positive regulation of cell death, in Microglia, Cell Line (PMID 23102375)
- the compound results in increased positive regulation of cell death, in Bone Marrow, Dendritic Cells, Cells, Cultured (PMID 28811679)
- the compound results in increased positive regulation of cell death, in Lung (PMID 30918470)
- the compound results in increased positive regulation of cell death, in Lung, Telocytes, Cell Line, Transformed (PMID 34978009)
- the compound results in increased positive regulation of cell migration, in Cell Line, Microglia (PMID 35099110)
- lycium barbarum polysaccharide inhibits the reaction [the compound results in increased positive regulation of cell migration], in Cell Line, Microglia (PMID 35099110)
- 2-(4-morpholinyl)-8-phenyl-4H-1-benzopyran-4-one inhibits the reaction [the compound results in increased positive regulation of cell population proliferation], in Lung, Telocytes, Cell Line, Transformed (PMID 34978009)
- 6-hydroxy-5-((p- sulfophenyl)azo)-2-naphthalenesulfonic acid disodium salt inhibits the reaction [the compound results in increased positive regulation of cell population proliferation], in Spleen, Cells (PMID 23287708)
- bisphenol A inhibits the reaction [the compound results in increased positive regulation of cell population proliferation], in Spleen, B-Lymphocytes (PMID 32023790)
- bisphenol F inhibits the reaction [the compound results in increased positive regulation of cell population proliferation], in Spleen, B-Lymphocytes (PMID 32023790)
- bisphenol S inhibits the reaction [the compound results in increased positive regulation of cell population proliferation], in Spleen, B-Lymphocytes (PMID 32023790)
- dimethyl 4-phthalate inhibits the reaction [the compound results in increased positive regulation of cell population proliferation], in Spleen, B-Lymphocytes (PMID 32023790)
- F3 protein promotes the reaction [[Monocrotaline co-treated with the compound] results in increased positive regulation of cell population proliferation], in Erythrocytes (PMID 22407844)
- ginsenoside Re promotes the reaction [[Ovalbumin co-treated with the compound] results in increased positive regulation of cell population proliferation], in Spleen, Leukocytes (PMID 17193304)
- idelalisib inhibits the reaction [the compound results in increased positive regulation of cell population proliferation], in Lung, Telocytes, Cell Line, Transformed (PMID 34978009)
- the compound results in increased positive regulation of cell population proliferation, in Spleen, B-Lymphocytes (PMID 32023790)
- the compound results in increased positive regulation of cell population proliferation, in Lung, Telocytes, Cell Line, Transformed (PMID 34978009)
- the compound results in increased positive regulation of cell population proliferation, in Spleen, Cells (PMID 23287708)
- [Monocrotaline co-treated with the compound] results in increased positive regulation of cell population proliferation, in Erythrocytes (PMID 22407844)
- notoginsenoside R1 promotes the reaction [[Ovalbumin co-treated with the compound] results in increased positive regulation of cell population proliferation], in Spleen, Leukocytes (PMID 17193304)
- [Ovalbumin co-treated with the compound] results in increased positive regulation of cell population proliferation, in Spleen, Leukocytes (PMID 17193304)
- Alprostadil inhibits the reaction [[the compound co-treated with IL4] results in increased positive regulation of cell size], in B-Lymphocytes (PMID 1328389)
- Alprostadil inhibits the reaction [the compound results in increased positive regulation of cell size], in B-Lymphocytes (PMID 1328389)
- Bucladesine inhibits the reaction [[the compound co-treated with IL4] results in increased positive regulation of cell size], in B-Lymphocytes (PMID 1328389)
- Bucladesine inhibits the reaction [the compound results in increased positive regulation of cell size], in B-Lymphocytes (PMID 1328389)
- Cholera Toxin inhibits the reaction [[the compound co-treated with IL4] results in increased positive regulation of cell size], in B-Lymphocytes (PMID 1328389)
- Cholera Toxin inhibits the reaction [the compound results in increased positive regulation of cell size], in B-Lymphocytes (PMID 1328389)
- Dinoprostone inhibits the reaction [[the compound co-treated with IL4] results in increased positive regulation of cell size], in B-Lymphocytes (PMID 1328389)
- Dinoprostone inhibits the reaction [the compound results in increased positive regulation of cell size], in B-Lymphocytes (PMID 1328389)
- Donepezil inhibits the reaction [the compound results in increased positive regulation of cell size], in Neocortex (PMID 34874107)
- Donepezil inhibits the reaction [the compound results in increased positive regulation of cell size], in Hippocampus (PMID 34874107)
- Drugs, Chinese Herbal inhibits the reaction [the compound results in increased positive regulation of cell size], in Neocortex (PMID 34874107)
- Drugs, Chinese Herbal inhibits the reaction [the compound results in increased positive regulation of cell size], in Hippocampus (PMID 34874107)
- [the compound co-treated with IL4] results in increased positive regulation of cell size, in B-Lymphocytes (PMID 1328389)
- the compound results in increased positive regulation of cell size, in B-Lymphocytes (PMID 1328389)
- the compound results in increased positive regulation of cell size, in Neocortex (PMID 34874107)
- the compound results in increased positive regulation of cell size, in Hippocampus (PMID 34874107)
- the compound results in increased positive regulation of cellular extravasation, in Lung, Leukocytes (PMID 29335169, 33930521, 34978009)
- [Monocrotaline co-treated with the compound] results in increased positive regulation of cellular extravasation, in Liver, Leukocytes (PMID 22407844)
- USP18 protein inhibits the reaction [the compound results in increased positive regulation of cellular extravasation], in Lung, Leukocytes (PMID 33930521)
- the compound results in increased positive regulation of collagen biosynthetic process, in Pulmonary Alveoli (PMID 25106431)
- the compound results in increased positive regulation of collagen biosynthetic process, in Bronchioles (PMID 25106431)
- 3-phenoxybenzoic acid inhibits the reaction [the compound results in increased positive regulation of cytokine production], in RAW 264.7 Cells (PMID 29040392)
- cypermethrin inhibits the reaction [the compound results in increased positive regulation of cytokine production], in RAW 264.7 Cells (PMID 29040392)
- [the compound co-treated with deoxynivalenol] results in increased positive regulation of cytokine production, in RAW 264.7 Cells (PMID 28935500)
- [[the compound co-treated with deoxynivalenol] results in increased positive regulation of cytokine production] which results in increased expression of IFNG protein, in CD4-Positive T-Lymphocytes, Cells, Cultured (PMID 28935500)
- [[the compound co-treated with deoxynivalenol] results in increased positive regulation of cytokine production] which results in increased expression of IL17A protein, in CD4-Positive T-Lymphocytes, Cells, Cultured (PMID 28935500)
- [the compound co-treated with ochratoxin A] results in increased positive regulation of cytokine production, in RAW 264.7 Cells (PMID 28935500)
- [[the compound co-treated with ochratoxin A] results in increased positive regulation of cytokine production] which results in increased expression of IFNG protein, in CD4-Positive T-Lymphocytes, Cells, Cultured (PMID 28935500)
- [[the compound co-treated with ochratoxin A] results in increased positive regulation of cytokine production] which results in increased expression of IL17A protein, in CD4-Positive T-Lymphocytes, Cells, Cultured (PMID 28935500)
- the compound results in increased positive regulation of cytokine production, in RAW 264.7 Cells (PMID 29040392)
- 3-O-beta-D-glucopyranosyl-spinasterol inhibits the reaction [the compound results in increased positive regulation of cytokine production involved in inflammatory response], in RAW 264.7 Cells (PMID 22595195)
- 3-O-beta-D-glucopyranosyl-spinasterol inhibits the reaction [the compound results in increased positive regulation of cytokine production involved in inflammatory response], in Serum (PMID 22595195)
- dimethylacetamide inhibits the reaction [the compound results in increased positive regulation of cytokine production involved in inflammatory response], in RAW 264.7 Cells (PMID 27782292)
- linderalactone inhibits the reaction [the compound results in increased positive regulation of cytokine production involved in inflammatory response], in Serum (PMID 37741124)
- the compound results in increased positive regulation of cytokine production involved in inflammatory response, in Lung (PMID 31804693)
- the compound results in increased positive regulation of cytokine production involved in inflammatory response, in RAW 264.7 Cells (PMID 22595195, 27782292)
- the compound results in increased positive regulation of cytokine production involved in inflammatory response, in Serum (PMID 22595195, 37741124)
- the compound results in increased positive regulation of cytokine production involved in inflammatory response, in Microglia, Cell Line (PMID 28991528)
- [the compound results in increased positive regulation of cytokine production involved in inflammatory response] which results in increased abundance of Dinoprostone, in RAW 264.7 Cells (PMID 15748625)
- [the compound results in increased positive regulation of cytokine production involved in inflammatory response] which results in increased expression of IL1B mRNA, in RAW 264.7 Cells (PMID 34029560)
- [the compound results in increased positive regulation of cytokine production involved in inflammatory response] which results in increased expression of TNF mRNA, in RAW 264.7 Cells (PMID 34029560)
- [the compound results in increased positive regulation of cytokine production involved in inflammatory response] which results in increased secretion of IL1B protein, in RAW 264.7 Cells (PMID 34029560)
- [the compound results in increased positive regulation of cytokine production involved in inflammatory response] which results in increased secretion of TNF protein, in RAW 264.7 Cells (PMID 34029560)
- morroniside inhibits the reaction [[the compound results in increased positive regulation of cytokine production involved in inflammatory response] which results in increased expression of IL1B mRNA], in RAW 264.7 Cells (PMID 34029560)
- morroniside inhibits the reaction [[the compound results in increased positive regulation of cytokine production involved in inflammatory response] which results in increased expression of TNF mRNA], in RAW 264.7 Cells (PMID 34029560)
- morroniside inhibits the reaction [[the compound results in increased positive regulation of cytokine production involved in inflammatory response] which results in increased secretion of IL1B protein], in RAW 264.7 Cells (PMID 34029560)
- morroniside inhibits the reaction [[the compound results in increased positive regulation of cytokine production involved in inflammatory response] which results in increased secretion of TNF protein], in RAW 264.7 Cells (PMID 34029560)
- platycodin D inhibits the reaction [[the compound results in increased positive regulation of cytokine production involved in inflammatory response] which results in increased abundance of Dinoprostone], in RAW 264.7 Cells (PMID 15748625)
- protosappanin A inhibits the reaction [the compound results in increased positive regulation of cytokine production involved in inflammatory response], in Microglia, Cell Line (PMID 28991528)
- Zinc Oxide promotes the reaction [the compound results in increased positive regulation of cytokine production involved in inflammatory response], in Lung (PMID 31804693)
- zinc protoporphyrin inhibits the reaction [morroniside inhibits the reaction [[the compound results in increased positive regulation of cytokine production involved in inflammatory response] which results in increased secretion of IL1B protein]], in RAW 264.7 Cells (PMID 34029560)
- zinc protoporphyrin inhibits the reaction [morroniside inhibits the reaction [[the compound results in increased positive regulation of cytokine production involved in inflammatory response] which results in increased secretion of TNF protein]], in RAW 264.7 Cells (PMID 34029560)
- Donepezil inhibits the reaction [the compound results in increased positive regulation of cytolysis], in Neocortex (PMID 34874107)
- Donepezil inhibits the reaction [the compound results in increased positive regulation of cytolysis], in Hippocampus (PMID 34874107)
- Drugs, Chinese Herbal inhibits the reaction [the compound results in increased positive regulation of cytolysis], in Neocortex (PMID 34874107)
- Drugs, Chinese Herbal inhibits the reaction [the compound results in increased positive regulation of cytolysis], in Hippocampus (PMID 34874107)
- the compound results in increased positive regulation of cytolysis, in Lung, Microvessels, Endothelial Cells (PMID 32062619)
- the compound results in increased positive regulation of cytolysis, in Neocortex (PMID 34874107)
- the compound results in increased positive regulation of cytolysis, in Hippocampus (PMID 34874107)
- MIR483 mRNA promotes the reaction [the compound results in increased positive regulation of cytolysis], in Lung, Microvessels, Endothelial Cells (PMID 32062619)
- PIAS1 protein inhibits the reaction [MIR483 mRNA promotes the reaction [the compound results in increased positive regulation of cytolysis]], in Lung, Microvessels, Endothelial Cells (PMID 32062619)
- [Curcumin binds to 4-bis(2-chloroethyl)aminobenzaldehyde] inhibits the reaction [the compound results in increased positive regulation of cytosolic calcium ion concentration], in RAW 264.7 Cells (PMID 33617879)
- the compound results in increased positive regulation of cytosolic calcium ion concentration, in RAW 264.7 Cells (PMID 33617879)
- kaempferol inhibits the reaction [the compound results in increased positive regulation of DNA-binding transcription factor activity], in RAW 264.7 Cells (PMID 15832817)
- the compound results in increased positive regulation of DNA-binding transcription factor activity, in RAW 264.7 Cells (PMID 15832817)
- Quercetin inhibits the reaction [the compound results in increased positive regulation of DNA-binding transcription factor activity], in RAW 264.7 Cells (PMID 15832817)
- licochalcone B analog inhibits the reaction [the compound results in increased positive regulation of ERK1 and ERK2 cascade], in Blood, Macrophages, Cell Line, Transformed (PMID 25451593)
- the compound affects positive regulation of ERK1 and ERK2 cascade, in Macrophages, Cell Line (PMID 23348408)
- [the compound co-treated with IFNG protein] results in increased positive regulation of ERK1 and ERK2 cascade, in Microglia, Cell Line, Transformed (PMID 23362215)
- the compound results in increased positive regulation of ERK1 and ERK2 cascade, in Cells, Cultured (PMID 24626144)
- the compound results in increased positive regulation of ERK1 and ERK2 cascade, in Blood, Macrophages, Cell Line, Transformed (PMID 25451593)
- the compound results in increased positive regulation of ERK1 and ERK2 cascade, in Blood, Macrophages, Cell Line (PMID 25451575)
- patchouli alcohol inhibits the reaction [the compound affects positive regulation of ERK1 and ERK2 cascade], in Macrophages, Cell Line (PMID 23348408)
- wogonin inhibits the reaction [[the compound co-treated with IFNG protein] results in increased positive regulation of ERK1 and ERK2 cascade], in Microglia, Cell Line, Transformed (PMID 23362215)
- the compound results in increased positive regulation of heart rate, in Heart (PMID 23585870)
- the compound results in increased positive regulation of hyaluronan biosynthetic process, in Pulmonary Alveoli (PMID 25106431)
- the compound results in increased positive regulation of hyaluronan biosynthetic process, in Bronchioles (PMID 25106431)
- [the compound results in increased positive regulation of hydrogen peroxide biosynthetic process] which results in increased abundance of Hydrogen Peroxide, in Microglia, Cell Line (PMID 23000519)
- protosappanin A inhibits the reaction [[the compound results in increased positive regulation of hydrogen peroxide biosynthetic process] which results in increased abundance of Hydrogen Peroxide], in Microglia, Cell Line (PMID 23000519)
- 3-methylquercetin inhibits the reaction [the compound affects positive regulation of I-kappaB kinase/NF-kappaB signaling], in Macrophages, Cell Line, Tumor (PMID 23774260)
- beta-hydroxyisovalerylshikonin inhibits the reaction [the compound affects positive regulation of I-kappaB kinase/NF-kappaB signaling], in Microglia, Cell Line (PMID 24365262)
- diallyl disulfide inhibits the reaction [[Ethanol co-treated with the compound] results in increased positive regulation of I-kappaB kinase/NF-kappaB signaling], in Hepatocytes, Cell Line, Macrophages, Cell Line, Tumor (PMID 35526736)

Compound: Lipopolysaccharides (MeSH D008070)
